A KEGG ortholog group

Functional classification
- KEGG Orthology (KO) > Brite Hierarchies > Protein families: genetic information processing > Membrane trafficking
- Membrane trafficking > Exocytosis > Others > Others
- Membrane trafficking > Endosome - Golgi transport > Rab GTPases and associated proteins > Rab associated proteins

The ortholog described above: ELKS/RAB6-interacting/CAST family member 2
KEGG ortholog K19878
Symbol: ERC2, CAST

Genes in model organisms
- Homo sapiens (human): ERC2
- Mus musculus (house mouse): Erc2
- Rattus norvegicus (rat): Erc2
- Danio rerio (zebrafish): erc2

References
- Deguchi-Tawarada M et al. CAST2: identification and characterization of a protein structurally related to the presynaptic cytomatrix protein CAST. Genes Cells 9:15-23 (2004) PMID:14723704
